Models for the different functions of APR-1
The Caenorhabditis elegans APC-related gene apr-1 is required for epithelial cell migration and Hox gene expression. Erika Fröhli Hoier, et al. Genes Dev. 2000 Apr 1;14(7):874-886. PMC316495, F8

Models for the different functions of APR-1. (A) During morphogenesis of the embryo, APR-1 may perform at least two separate functions. First, (left) APR-1 may act together with the adherens junction proteins HMR-1 Cadherin, HMP-1 α-Catenin, and HMP-2 β-Catenin in migratory hypodermal cells during ventral closure and elongation of the embryo. Second (right), APR-1 may act in the Wnt signaling pathway that controls the expression of the HOX protein CEH-13 in the anterior seam and muscle cells. (B) During larval development, APR-1 may be required for the transduction of a Wnt signal that induces expression of the HOX protein LIN-39 in P3–8.p to specify the VPC fate. The three β-Catenins WRM-1 (), HMP-2 (), and BAR-1 () may act redundantly in the transduction of Wnt signals.

Candidate Caenorhabditis elegans genes, from OCR of the figure and alias matching: apr-1, hmp-2, wrm-1, bar-1, hmp-1, hmr-1, lin-39
